etizolam
Rattus norvegicus, Comparative Toxicogenomics Database, MeSH C044610

Etizolam affects the expression of mRNA:
- Gabra2, Gabra3 (PMID 16107249)

Etizolam results in decreased expression of mRNA:
- Gabra5 (PMID 16107249)

Etizolam results in decreased expression of mRNA alternative form:
- Gabrg2 (PMID 16107249)
